RPS19: innate immunity interactions
Curated in InnateDB. Organism: Homo sapiens.

APP interacts with RPS19 (physical association). protein array, PMID 21832049
MECOM interacts with RPS19 (physical association). anti bait coimmunoprecipitation, epithelial cell, ovary adenocarcinoma cell line, PMID 23858473
RNF2 interacts with RPS19 (physical association). anti bait coimmunoprecipitation, epithelial cell, prostate gland, PMID 24457600; affinity chromatography technology, PMID 24457600